S100a4 (MGI:MGI:1330282)
GO-CAM causal activity model. Organism: Mus musculus.

Annotated activities:
- S100a4 has calcium ion binding [direct assay: PMID 11914069]